Candidate Homo sapiens genes, from OCR of the figure and alias matching: SIRT1, SIRT6, SIRT3, FOXO3, SMAD3

Caption: Hypothetical model showing the possible role of Sirtuins and circadian system in the pathogenesis of diabetic lung. Dotted line represents the pathway needed to be elucidated. Solid line represents the pathway which has been proved in former studies. Circadian disturbance decreases deacetylase activity of Sirtuins via impairing NAD+ oscillation. SIRT1 inhibits pulmonary inflammation through regulating circadian clock or through regulating transcriptional factors such as NF-κB and FOXO3. SIRT1 and SIRT6 rescue pulmonary cells from premature aging via regulating the DNA damage response synergistically with circadian clock. In addition, SIRT6 prevents premature aging by attenuating the IGF-mTOR signaling pathway. Both SIRT3 and SIRT6 inhibit pulmonary fibrosis by inactivating the TGFβ1/Smad3 signaling pathway. SIRT3 inhibits pulmonary fibrosis by maintaining mtDNA stability. NAD, nicotinamide adenine dinucleotide; NF-κB, nuclear factor κB; FOXO3, forkhead protein box 3; mTOR, mechanistic target of rapamycin; IGF, insulin-like growth factor; TGFβ1, transforming growth factor β1; mtDNA, mitochondrial DNA.
Paper: Circadian Clock and Sirtuins in Diabetic Lung: A Mechanistic Perspective. Shuang Zhou, et al. Front Endocrinol (Lausanne). 2020;11:173. PMC7145977, Figure 4
Pathway figure: Hypothetical model showing the possible role of Sirtuins and circadian system in the pathogenesis of diabetic lung
